MIBiG BGC0001951: puwainaphycin F, minutissamide A

Organism: Cylindrospermum alatosporum CCALA 994 (NCBI taxon 1382619)
Biosynthetic class: NRPS, Type I
Locus: MH325198.1
Annotation: completeness unknown, quality questionable.

Compounds
- puwainaphycin F: bioactivity: surfactant
- minutissamide A

Genes, in cluster order
- orf1 (AXN93583.1; 664 aa, - strand): ORF1. predicted role: transport
- puwA (AXN93584.1; 2870 aa, - strand): PuwA. predicted role: biosynthetic; domain order Condensation_LCL - AMP-binding - nMT - PCP - Condensation_LCL - AMP-binding - PCP - Thioesterase
- orf2 (AXN93585.1; 1875 aa, - strand): ORF2
- puwB (AXN93586.1; 2592 aa, + strand): PuwB. predicted role: biosynthetic; domain order PKS_KS(Hybrid-KS) - PKS_AT - PKS_DH2 - cMT - PKS_ER - PKS_KR - PKS_PP
- puwc (AXN93587.1; 590 aa, + strand): PuwC. predicted role: biosynthetic, additional; domain order CAL_domain
- puwD (AXN93588.1; 96 aa, + strand): PuwD. predicted role: biosynthetic, additional; domain order ACP
- puwE (AXN93589.1; 3121 aa, + strand): PuwE. predicted role: biosynthetic; domain order PKS_KS(Hybrid-KS) - PKS_AT - PP-binding - Aminotran_3 - Condensation_LCL - AMP-binding - PCP
- puwF-G (AXN93590.1; 5851 aa, + strand): PuwF-G. predicted role: biosynthetic; domain order Condensation_LCL - AMP-binding - PCP - Condensation_DCL - AMP-binding - PCP - Condensation_LCL - AMP-binding - PCP - Condensation_DCL - AMP-binding - PCP - Condensation_LCL - AMP-binding - PCP - Epimerization - TIGR01720 - NRPS-COM_Cterm
- puwH (AXN93591.1; 1102 aa, + strand): PuwH. predicted role: biosynthetic; domain order NRPS-COM_Nterm - Condensation_DCL - AMP-binding - PCP

Assembly line
Modules named Unk have no recorded position, so they may be out of order or listed twice.
Module Unk01 on puwA (NRPS type1): adenylation selecting asparagine
Module Unk02 on puwA (NRPS type1): adenylation selecting proline
Module Unk03 on puwE (NRPS type1): adenylation selecting valine [Structure-based inference; Sequence-based prediction]
Module Unk04 on puwF-G (NRPS type1): adenylation selecting threonine [Structure-based inference; Sequence-based prediction]
Module Unk05 on puwF-G (NRPS type1): adenylation selecting asparagine [Structure-based inference; Sequence-based prediction]
Module Unk06 on puwF-G (NRPS type1): adenylation selecting threonine [Structure-based inference; Sequence-based prediction]
Module Unk07 on puwF-G (NRPS type1): adenylation selecting asparagine [Structure-based inference; Sequence-based prediction]
Module Unk08 on puwF-G (NRPS type1): adenylation selecting alanine [Structure-based inference; Sequence-based prediction]
Module Unk09 on puwH (NRPS type1): adenylation selecting threonine [Structure-based inference; Sequence-based prediction]

References: PMID 30504214